Alpha-L-Rhamnosides (cpd22361) in ModelSEED biochemistry

formula C6H11O5R, charge 0; SMILES *O[C@@H]1O[C@@H](C)[C@H](O)[C@@H](O)[C@H]1O

Synonyms: 6-deoxy-alpha-L-mannopyranoside; an alpha L-rhamnoside

MetaCyc Alpha-L-Rhamnosides

Consumed in:
- H2O + Alpha-L-Rhamnosides <=> alpha-L-Rhamnose + RH (rxn17962, EC 3.2.1.40)
- H2O + Alpha-L-Rhamnosides <=> beta-L-Rhamnose + Non-Rhamonsylated-Rhamnosyl-Acceptors (rxn41594, EC 3.2.1.40)